Marie-Unna hereditary hypotrichosis
KEGG disease H00858
Category: Congenital malformation

Marie Unna hereditary hypotrichosis (MUHH) is an autosomal dominant form of hereditary hair loss. It is characterized by sparse or absent scalp hair, eyebrows, and eyelashes at birth. Coarse and wiry hair is progressively lost in this disease. Responsive mutations are found in U2HR, an inhibitory upstream open reading frame in the 5'-untranslated region of the HR gene. Recently, a missense mutation of EPS8L3 in MUHH has been identified.

[Genes]
- (MUHH1) HR (HR lysine demethylase and nuclear receptor corepressor)
- (MUHH2) EPS8L3 (EPS8 signaling adaptor L3)

[Parent group]
- Hypotrichosis

[Classification]
- Human diseases in ICD-11 classification > 14 Diseases of the skin > Genetic and developmental disorders affecting the skin > EC21  Genetic defects of hair or hair growth

[Cross-references]
- ICD-11: EC21.2
- MeSH: C567718
- OMIM: 146550 612841

[References]
- Podjasek JO and Hand JL. Marie-Unna hereditary hypotrichosis: case report and review of the literature. Pediatr Dermatol 28:202-4 (2011) doi:10.1111/j.1525-1470.2011.01387.x
- Wen Y et al. Loss-of-function mutations of an inhibitory upstream ORF in the human hairless transcript cause Marie Unna hereditary hypotrichosis. Nat Genet 41:228-33 (2009) doi:10.1038/ng.276
- Redler S et al. Marie Unna hereditary hypotrichosis: identification of a U2HR mutation in the family from the original 1925 report. J Am Acad Dermatol 64:e45-50 (2011) doi:10.1016/j.jaad.2010.06.013
- Zhang X et al. Exome sequencing identified a missense mutation of EPS8L3 in Marie Unna hereditary hypotrichosis. J Med Genet 49:727-30 (2012) doi:10.1136/jmedgenet-2012-101134
